Pathway: 3-deoxy-D-manno-octulosonate biosynthesis
Organism: Brucella suis (strain ATCC 23445 / NCTC 10510)

Class: Carbohydrate biosynthesis

Sub-pathway: 3-deoxy-D-manno-octulosonate from D-ribulose 5-phosphate
Step 2 of 3: 2-dehydro-3-deoxyphosphooctonate aldolase, gene kdsA (BSUIS_A1182), UniProt B0CGT3, EC 2.5.1.55
  D-arabinose 5-phosphate + phosphoenolpyruvate + H2O = 3-deoxy-alpha-D-manno-2-octulosonate-8-phosphate + phosphate [RHEA:14053]
  Location: Cytoplasm
  Evidence for the pathway: by sequence model
